Gli1 (MGI:MGI:95727)
GO-CAM causal activity model. Organism: Mus musculus.

Annotated activities:
- Gli1 has DNA binding [sequence orthology: GO_REF:0000008]
- Gli1 has DNA-binding transcription factor activity, RNA polymerase II-specific [direct assay: PMID 17442700]
- Gli1 has RNA polymerase II cis-regulatory region sequence-specific DNA binding; input Ccnd1 [direct assay: PMID 23740243]
- Gli1 has RNA polymerase II cis-regulatory region sequence-specific DNA binding; input Fgf15 [direct assay: PMID 15614767]
- Gli1 has RNA polymerase II transcription regulatory region sequence-specific DNA binding [sequence orthology: GO_REF:0000008]
- Gli1 has chromatin binding; input Mycn; occurs in metanephros [direct assay: PMID 16396903]
- Gli1 has chromatin binding; input Ccnd1; occurs in metanephros [direct assay: PMID 16396903]
- Gli1 has chromatin binding [direct assay: PMID 17442700]
- Gli1 has chromatin binding; input Sall1; occurs in metanephros [direct assay: PMID 16396903]
- Gli1 has chromatin binding; input Pax2; occurs in metanephros [direct assay: PMID 16396903]
- Gli1 has microtubule binding [direct assay: PMID 11717126]
- Gli1 acts causally upstream of or within smoothened signaling pathway [direct assay: PMID 9769173]
- Gli1 acts causally upstream of or within ventral midline development (results in development of diencephalon floor plate) [genetic interaction: PMID 10725236]
- Gli1 acts causally upstream of or within positive regulation of transcription by RNA polymerase II (input Rab34) [direct assay: PMID 17442700]
- Gli1 acts causally upstream of or within signal transduction [author statement supported by traceable reference: PMID 11717126]
- Gli1 acts causally upstream of or within positive regulation of DNA-templated transcription [direct assay: PMID 15614767]
- Gli1 acts causally upstream of or within cerebellar cortex morphogenesis [genetic interaction: PMID 16571625]
- Gli1 acts causally upstream of or within liver regeneration [mutant phenotype: PMID 23740243]
- Gli1 acts causally upstream of or within positive regulation of transcription by RNA polymerase II (input Nkx2-2) [direct assay: PMID 17442700]
- Gli1 acts causally upstream of or within smoothened signaling pathway (part of regulation of cerebellar granule cell precursor proliferation; occurs in cerebellum; occurs in granule cell) [genetic interaction: PMID 16571625]
- Gli1 acts causally upstream of or within positive regulation of transcription by RNA polymerase II [sequence orthology: GO_REF:0000008]
- Gli1 acts causally upstream of or within spermatogenesis [direct assay: PMID 11717126]
- Gli1 acts causally upstream of or within dorsal/ventral pattern formation (occurs in optic stalk) [genetic interaction: PMID 16342201]
- Gli1 acts causally upstream of or within regulation of hepatocyte proliferation [mutant phenotype: PMID 23740243]
- Gli1 acts causally upstream of or within positive regulation of transcription by RNA polymerase II (input Ptch1) [direct assay: PMID 17442700]
- Gli1 acts causally upstream of or within proximal/distal pattern formation (occurs in eye) [genetic interaction: PMID 16342201]
- Gli1 acts causally upstream of or within lung development (results in development of lung) [genetic interaction: PMID 10725236]
- Gli1 acts causally upstream of or within pituitary gland development (results in development of future neurohypophysis) [genetic interaction: PMID 10725236]
- Gli1 acts causally upstream of or within notochord regression [genetic interaction: PMID 10725236]
- Gli1 acts causally upstream of or within smoothened signaling pathway (occurs in retina) [genetic interaction: PMID 18449196]
- Gli1 acts causally upstream of or within positive regulation of transcription by RNA polymerase II (input Nkx2-1) [direct assay: PMID 17442700]
- Gli1 acts causally upstream of or within response to wounding [mutant phenotype: PMID 23740243]
- Gli1 has protein binding; input Sufu [physical interaction: PMID 10920228]
Other statements:
- Gli1 (located in cilium (part of fibroblast)) [direct assay: PMID 19684112]
- Gli1 (located in cilium) [direct assay: PMID 16254602]
- Gli1 (located in cytoplasm (part of fibroblast)) [direct assay: PMID 11821712]
- Gli1 (located in cytoplasm) [genetic interaction: PMID 16316410]
- Gli1 (located in nucleus (part of epidermis)) [direct assay: PMID 16489008]
- Gli1 (located in nucleus (part of fibroblast)) [direct assay: PMID 19684112]
- Gli1 (located in nucleus) [direct assay: PMID 11717126]